Apoptotic protease-activating factor 1 (gene APAF1, UniProt O14727, HMDBP02284, locus 12q23); also called APAF-1

Organism: Homo sapiens
Type: enzyme
Location: Cytoplasm
General function: Involved in protein binding
Specific function: Oligomeric Apaf-1 mediates the cytochrome c-dependent autocatalytic activation of pro-caspase-9 (Apaf-3), leading to the activation of caspase-3 and apoptosis. This activation requires ATP. Isoform 6 is less effective in inducing apoptosis
Domains: WD40 (PF00400), CARD (PF00619), NB-ARC (PF00931)

Associated metabolites
Deoxyadenosine triphosphate

Gene Ontology
Component: intracellular; cell part
Function: protein binding; atp binding; adenyl ribonucleotide binding; adenyl nucleotide binding; purine nucleoside binding; nucleoside binding; binding
Process: biological regulation; apoptosis; programmed cell death; regulation of cell death; response to stimulus; response to stress; regulation of programmed cell death; regulation of apoptosis; regulation of cellular process; regulation of biological process; defense response; cell death; cellular process

References
PMID 15489334, PMID 17081983, PMID 12168954, PMID 9455477, PMID 9267021, PMID 10441496, PMID 10364241, PMID 10393175, PMID 12804598, PMID 9651578, PMID 11389439, PMID 15262985, PMID 10543941, PMID 10578182